D-Man-beta-(1,4)- GlcA-beta-(1,2)-6-O-acetyl-D-Man-alpha-(1,3)-D-Glc-beta-(1,4)-Glc-alpha-1-diphosphoundecaprenol (cpd23575) in ModelSEED biochemistry

formula C87H139O34P2, charge -3, mass 1792.0; SMILES C/C=C(/C)CC/C=C(/C)CC/C=C(/C)CC/C=C(/C)CC/C=C(/C)CC/C=C(/C)CC/C=C(/C)CC/C=C(/C)CC/C=C(\C)CC/C=C(\C)CC/C=C(\C)COP(=O)([O-])OP(=O)([O-])O[C@H]1O[C@H](CO)[C@@H](O[C@@H]2O[C@H](CO)[C@@H](O)[C@H](O[C@H]3O[C@H](COC(C)=O)[C@@H](O)[C@H](O)[C@@H]3O[C@@H]3O[C@H](C(=O)[O-])[C@@H](O[C@@H]4O[C@H](CO)[C@@H](O)[C@H](O)[C@@H]4O)[C@H](O)[C@H]3O)[C@H]2O)[C@H](O)[C@H]1O; InChIKey BBTPYXSUGHNSLQ-JNXKOXNNSA-K

Synonyms: D-Man-beta-(1->4)-GlcA-beta-(1->2)-6-O-acetyl-D-Man-alpha-(1->3)-D-Glc-beta-(1->4)-D-Glc-alpha-1-diphospho-ditrans,octacis-undecaprenol; D-Man-beta-(1->4)-GlcA-beta-(1->2)-6-O-acetyl-D-Man-alpha-(1->3)-D-Glc-beta-(1->4)-D-Glc-alpha-PP-Und; beta-D-mannosyl-(1,4)-beta-D-glucoronate-(1,2)-alpha-6-O-acetyl-D-mannosyl-(1,3)-beta-D-glucosyl-(1,4)-alpha-D-glucosyl-diphosphoundecaprenol; monoacetylated xanthan monomer

MetaCyc CPD-12781

Formed in:
- Acetyl-CoA + D-Man-beta-(1->4)-GlcA-beta-(1->2)-D-Man-alpha-(1->3)-D-Glc-beta-(1->4)-D-Glc-alpha-1-diphospho-ditrans,octacis-undecaprenol <=> CoA + D-Man-beta-(1,4)- GlcA-beta-(1,2)-6-O-acetyl-D-Man-alpha-(1,3)-D-Glc-beta-(1,4)-Glc-alpha-1-diphosphoundecaprenol (rxn22150)
Consumed in:
- Acetyl-CoA + D-Man-beta-(1,4)- GlcA-beta-(1,2)-6-O-acetyl-D-Man-alpha-(1,3)-D-Glc-beta-(1,4)-Glc-alpha-1-diphosphoundecaprenol <=> CoA + N-acetyl-D-Man-beta-(1,4)- GlcA-beta-(1,2)-N-acetyl-D-Man-alpha-(1,3)-D-Glc-beta-(1,4)-Glc-alpha-1-diphosphoundecaprenol (rxn22151)
- Phosphoenolpyruvate + D-Man-beta-(1,4)- GlcA-beta-(1,2)-6-O-acetyl-D-Man-alpha-(1,3)-D-Glc-beta-(1,4)-Glc-alpha-1-diphosphoundecaprenol => Phosphate + 4,6-CH3(COO-)C-D-Man-beta-(1->4)-GlcA-beta-(1->2)-6-O-acetyl-D-Man-alpha-(1->3)-D-Glc-beta-(1->4)-D-Glc-alpha-1-diphospho-ditrans,octacis-undecaprenol (rxn22152, EC 2.5.1.95)